Psoralen + NADPH + Oxygen + H+ <=> Xanthotoxol + NADP+ + H2O
KEGG reaction R08999

Equation:
Psoralen + NADPH + Oxygen + H+ <=> Xanthotoxol + NADP+ + H2O

Compounds:
- H2O (C00001, H2O)
- NADPH (C00005, C21H30N7O17P3)
- NADP+ (C00006, C21H29N7O17P3)
- Oxygen (C00007, O2)
- H+ (C00080, H)
- Xanthotoxol (C00841, C11H6O4)
- Psoralen (C09305, C11H6O3)

Substrate-product pairs:
- NADPH / NADP+ (RC00001)

Pathways:
- Biosynthesis of various plant secondary metabolites (map00999)
- Biosynthesis of secondary metabolites (map01110)

Enzymes:
- (EC 1.14.14.-)

Orthologs:
- cytochrome P450 family 71 subfamily AZ (CYP71AZ, K25523)

Comment:
- psoralen 8-monooxygenase

References:
- Larbat R et al. Isolation and functional characterization of CYP71AJ4 encoding for the first P450 monooxygenase of angular furanocoumarin biosynthesis. J Biol Chem 284:4776-85 (2009) PMID:19098286
- Krieger C et al. The CYP71AZ P450 Subfamily: A Driving Factor for the Diversification of Coumarin  Biosynthesis in Apiaceous Plants. Front Plant Sci 9:820 (2018) PMID:29971079
